Reactive Oxygen Species (part 6 of 6)
Rattus norvegicus, Comparative Toxicogenomics Database, MeSH D017382

- [obeticholic acid affects reactive oxygen species metabolic process] which results in increased abundance of Reactive Oxygen Species, in Hepatocytes, Cells, Cultured (PMID 35267068)
- [[osteum co-treated with Palmitic Acid] affects reactive oxygen species metabolic process] which results in increased abundance of Reactive Oxygen Species, in Myoblasts, Cardiac, Cells, Cultured (PMID 35798905)
- OTUD7B protein affects the reaction [[Doxorubicin affects reactive oxygen species metabolic process] which results in increased abundance of Reactive Oxygen Species], in Myocytes, Cardiac, Cells, Cultured (PMID 36639017)
- [Oxygen deficiency affects reactive oxygen species metabolic process] which results in increased abundance of Reactive Oxygen Species, in Pulmonary Artery (PMID 34478853)
- pachymic acid inhibits the reaction [[Bleomycin affects reactive oxygen species metabolic process] which results in increased abundance of Reactive Oxygen Species], in Lung (PMID 37163307)
- [Palmitic Acid affects reactive oxygen species metabolic process] which results in increased abundance of Reactive Oxygen Species, in Myoblasts, Cell Line (PMID 33604948)
- [Palmitic Acid affects reactive oxygen species metabolic process] which results in increased abundance of Reactive Oxygen Species, in Hepatocytes, Cells, Cultured (PMID 34979142)
- [Palmitic Acid results in increased reactive oxygen species metabolic process] which results in increased abundance of Reactive Oxygen Species, in Liver, Cell Line, Transformed, Mitochondria (PMID 39142430)
- [Paraquat affects reactive oxygen species metabolic process] which results in increased abundance of Reactive Oxygen Species, in Leydig Cells, Cells, Cultured, Intracellular Space (PMID 31610511)
- [Paraquat affects reactive oxygen species metabolic process] which results in increased abundance of Reactive Oxygen Species, in Liver (PMID 32064027)
- [Paraquat results in increased reactive oxygen species metabolic process] which results in increased abundance of Reactive Oxygen Species, in Testis (PMID 39179512)
- [Particulate Matter affects reactive oxygen species metabolic process] which results in increased abundance of Reactive Oxygen Species, in Lung (PMID 33397103)
- [Particulate Matter affects reactive oxygen species metabolic process] which results in increased abundance of Reactive Oxygen Species, in PC12 Cells (PMID 33823232)
- [Patulin affects reactive oxygen species metabolic process] which results in increased abundance of Reactive Oxygen Species, in Kidney, Cell Line (PMID 34896196)
- [perfluorooctane sulfonic acid results in increased reactive oxygen species metabolic process] which results in increased abundance of Reactive Oxygen Species, in Liver (PMID 39894534)
- [perfluorooctanoic acid affects reactive oxygen species metabolic process] which results in increased abundance of Reactive Oxygen Species, in Liver, Mitochondria (PMID 25586001)
- [perfluorooctanoic acid affects reactive oxygen species metabolic process] which results in increased abundance of Reactive Oxygen Species, in Brain, Mitochondria (PMID 25586001)
- Pertussis Toxin inhibits the reaction [N(6)-cyclopentyladenosine inhibits the reaction [[Hydrogen Peroxide affects reactive oxygen species metabolic process] which results in increased abundance of Reactive Oxygen Species]], in Myoblasts, Cardiac, Cell Line, Intracellular Space (PMID 35901927)
- Pertussis Toxin inhibits the reaction [N(6)-cyclopentyladenosine inhibits the reaction [[Hydrogen Peroxide affects reactive oxygen species metabolic process] which results in increased abundance of Reactive Oxygen Species]], in Myoblasts, Cardiac, Cell Line, Mitochondria (PMID 35901927)
- Phenobarbital inhibits the reaction [[Strychnine affects reactive oxygen species metabolic process] which results in increased abundance of Reactive Oxygen Species], in Corpus Striatum (PMID 35358606)
- Phenobarbital inhibits the reaction [[Strychnine affects reactive oxygen species metabolic process] which results in increased abundance of Reactive Oxygen Species], in Cerebral Cortex (PMID 35358606)
- Phosphocreatine inhibits the reaction [[Doxorubicin affects reactive oxygen species metabolic process] which results in increased abundance of Reactive Oxygen Species], in Embryo, Mammalian, Heart Ventricles, Cell Line (PMID 34358621)
- pifithrin inhibits the reaction [[Isoproterenol affects reactive oxygen species metabolic process] which results in increased abundance of Reactive Oxygen Species], in Myocytes, Cardiac, Cell Line (PMID 32924446)
- pinostrobin inhibits the reaction [[Cadmium affects reactive oxygen species metabolic process] which results in increased abundance of Reactive Oxygen Species], in Kidney (PMID 37342552)
- [pirarubicin affects reactive oxygen species metabolic process] which results in increased abundance of Reactive Oxygen Species, in Myocytes, Cardiac, Cell Line (PMID 32864822)
- PLK2 protein affects the reaction [[Hydrogen Peroxide affects reactive oxygen species metabolic process] which results in increased abundance of Reactive Oxygen Species], in Retina, Ganglia, Cells, Cultured (PMID 34047419)
- PLK2 protein inhibits the reaction [[Hydrogen Peroxide affects reactive oxygen species metabolic process] which results in increased abundance of Reactive Oxygen Species], in Retina, Ganglia, Cells, Cultured (PMID 34047419)
- Poly G inhibits the reaction [[Silicon Dioxide results in increased reactive oxygen species metabolic process] which results in increased abundance of Reactive Oxygen Species], in Lung (PMID 38523403)
- [Potassium Iodide affects reactive oxygen species metabolic process] which results in increased abundance of Reactive Oxygen Species, in Thyroid Gland, Cell Line, Intracellular Space (PMID 38013145)
- PRKCA protein affects the reaction [[Acrylamide affects reactive oxygen species metabolic process] which results in increased abundance of Reactive Oxygen Species], in PC12 Cells, Intracellular Space (PMID 33545342)
- PRKCA protein affects the reaction [[glycidamide affects reactive oxygen species metabolic process] which results in increased abundance of Reactive Oxygen Species], in PC12 Cells, Intracellular Space (PMID 33545342)
- [Propranolol affects reactive oxygen species metabolic process] which results in increased abundance of Reactive Oxygen Species, in Myoblasts, Cardiac, Cell Line (PMID 35738838)
- PS1145 inhibits the reaction [[fenvalerate affects reactive oxygen species metabolic process] which results in increased abundance of Reactive Oxygen Species], in Hepatocytes, Cell Line, Transformed (PMID 30307764)
- puerarin inhibits the reaction [[1-Methyl-4-phenylpyridinium affects reactive oxygen species metabolic process] which results in increased abundance of Reactive Oxygen Species], in PC12 Cells, Intracellular Space (PMID 32763437)
- [PX-102 affects reactive oxygen species metabolic process] which results in increased abundance of Reactive Oxygen Species, in Hepatocytes, Cells, Cultured (PMID 35267068)
- repaglinide analog affects the reaction [[[Dietary Fats co-treated with Streptozocin] affects reactive oxygen species metabolic process] which results in increased abundance of Reactive Oxygen Species], in Ganglia, Spinal (PMID 35702883)
- repaglinide inhibits the reaction [[[Dietary Fats co-treated with Streptozocin] affects reactive oxygen species metabolic process] which results in increased abundance of Reactive Oxygen Species], in Ganglia, Spinal (PMID 35702883)
- resolvin D1 inhibits the reaction [[Cadmium Chloride results in increased reactive oxygen species metabolic process] which results in increased abundance of Reactive Oxygen Species], in Hippocampus (PMID 34405727)
- Resveratrol inhibits the reaction [[Benzo(a)pyrene affects reactive oxygen species metabolic process] which results in increased abundance of Reactive Oxygen Species], in Hippocampus, Mitochondria (PMID 32619457)
- Resveratrol inhibits the reaction [[Benzo(a)pyrene affects reactive oxygen species metabolic process] which results in increased abundance of Reactive Oxygen Species], in Hippocampus, Intracellular Space (PMID 32619457)
- [Rotenone affects reactive oxygen species metabolic process] which results in increased abundance of Reactive Oxygen Species, in Retina (PMID 32115830)
- [Rotenone affects reactive oxygen species metabolic process] which results in increased abundance of Reactive Oxygen Species, in PC12 Cells, Intracellular Space (PMID 33515431)
- RSL3 compound promotes the reaction [[Matrines affects reactive oxygen species metabolic process] which results in increased abundance of Reactive Oxygen Species], in Heart, Cells, Cultured (PMID 38723914)
- Rutin inhibits the reaction [[pirarubicin affects reactive oxygen species metabolic process] which results in increased abundance of Reactive Oxygen Species], in Myocytes, Cardiac, Cell Line (PMID 32864822)
- S100A9 protein affects the reaction [[Isoproterenol affects reactive oxygen species metabolic process] which results in increased abundance of Reactive Oxygen Species], in Myocytes, Cardiac, Cell Line (PMID 32924446)
- SB 216763 inhibits the reaction [[Hydrogen Peroxide affects reactive oxygen species metabolic process] which results in increased abundance of Reactive Oxygen Species], in Retina, Ganglia, Cells, Cultured (PMID 34047419)
- SB 216763 inhibits the reaction [PLK2 protein affects the reaction [[Hydrogen Peroxide affects reactive oxygen species metabolic process] which results in increased abundance of Reactive Oxygen Species]], in Retina, Ganglia, Cells, Cultured (PMID 34047419)
- schizandrin inhibits the reaction [[Glutamic Acid affects reactive oxygen species metabolic process] which results in increased abundance of Reactive Oxygen Species], in Cerebral Cortex, Cells, Cultured (PMID 18490855)
- [Scopolamine results in increased reactive oxygen species metabolic process] which results in increased abundance of Reactive Oxygen Species, in Neuroglia, Cell Line, Tumor (PMID 27346436)
- Scopoletin inhibits the reaction [[Glycochenodeoxycholic Acid affects reactive oxygen species metabolic process] which results in increased abundance of Reactive Oxygen Species], in Hepatocytes, Cells, Cultured (PMID 34979142)
- Scopoletin inhibits the reaction [[Palmitic Acid affects reactive oxygen species metabolic process] which results in increased abundance of Reactive Oxygen Species], in Hepatocytes, Cells, Cultured (PMID 34979142)
- [Selenium co-treated with retinol acetate co-treated with Ascorbic Acid co-treated with alpha-Tocopherol] inhibits the reaction [[Cadmium results in increased reactive oxygen species metabolic process] which results in increased abundance of Reactive Oxygen Species], in Testis (PMID 33372294)
- Selenium inhibits the reaction [[Potassium Iodide affects reactive oxygen species metabolic process] which results in increased abundance of Reactive Oxygen Species], in Thyroid Gland, Cell Line, Intracellular Space (PMID 38013145)
- Serine inhibits the reaction [[beta-N-methylamino-L-alanine affects reactive oxygen species metabolic process] which results in increased abundance of Reactive Oxygen Species], in Spinal Cord (PMID 30476904)
- Serine promotes the reaction [[LAMC1 protein modified form co-treated with ANGPT1 protein] inhibits the reaction [[beta-N-methylamino-L-alanine affects reactive oxygen species metabolic process] which results in increased abundance of Reactive Oxygen Species]], in Central Nervous System, Microglia (PMID 30476904)
- [Silicon Dioxide results in increased reactive oxygen species metabolic process] which results in increased abundance of Reactive Oxygen Species, in Lung (PMID 38523403)
- Silymarin inhibits the reaction [[Cyclophosphamide affects reactive oxygen species metabolic process] which results in increased abundance of Reactive Oxygen Species], in Serum (PMID 23488790)
- Silymarin inhibits the reaction [[Cyclophosphamide affects reactive oxygen species metabolic process] which results in increased abundance of Reactive Oxygen Species], in Liver (PMID 23488790)
- Silymarin inhibits the reaction [[Cyclophosphamide affects reactive oxygen species metabolic process] which results in increased abundance of Reactive Oxygen Species], in Kidney (PMID 23488790)
- Silymarin inhibits the reaction [[Cyclophosphamide affects reactive oxygen species metabolic process] which results in increased abundance of Reactive Oxygen Species], in Spleen (PMID 23488790)
- SIRT1 protein affects the reaction [[Doxorubicin affects reactive oxygen species metabolic process] which results in increased abundance of Reactive Oxygen Species], in Myocardium, Cell Line (PMID 37030624)
- SIRT1 protein inhibits the reaction [[1-Methyl-4-phenylpyridinium affects reactive oxygen species metabolic process] which results in increased abundance of Reactive Oxygen Species], in PC12 Cells (PMID 33204711)
- SIRT3 protein affects the reaction [honokiol inhibits the reaction [[amyloid beta-protein (1-42) affects reactive oxygen species metabolic process] which results in increased abundance of Reactive Oxygen Species]], in Hippocampus, Neurons, Cells, Cultured (PMID 34752757)
- [SIRT6 protein affects reactive oxygen species metabolic process] which affects the abundance of Reactive Oxygen Species, in Myoblasts, Cardiac, Cells, Cultured (PMID 35798905)
- SIRT6 protein inhibits the reaction [[Doxorubicin affects reactive oxygen species metabolic process] which results in increased abundance of Reactive Oxygen Species], in Myocytes, Cardiac, Cell Line (PMID 38395252)
- SIRT6 protein inhibits the reaction [[[osteum co-treated with Palmitic Acid] affects reactive oxygen species metabolic process] which results in increased abundance of Reactive Oxygen Species], in Myoblasts, Cardiac, Cells, Cultured (PMID 35798905)
- [sodium aescinate affects reactive oxygen species metabolic process] which results in increased abundance of Reactive Oxygen Species, in Kidney, Cell Line (PMID 38364601)
- [sodium arsenite affects reactive oxygen species metabolic process] which results in increased abundance of Reactive Oxygen Species, in Islets of Langerhans, Cells, Cultured (PMID 32531573)
- [sodium arsenite affects reactive oxygen species metabolic process] which results in increased abundance of Reactive Oxygen Species, in Myoblasts, Cardiac, Cell Line (PMID 33360347)
- [sodium arsenite affects reactive oxygen species metabolic process] which results in increased abundance of Reactive Oxygen Species, in Serum (PMID 32474354)
- [sodium arsenite affects reactive oxygen species metabolic process] which results in increased abundance of Reactive Oxygen Species, in Urinary Bladder (PMID 32474354)
- [sodium arsenite affects reactive oxygen species metabolic process] which results in increased abundance of Reactive Oxygen Species, in Urinary Bladder, Cell Line, Tumor, Intracellular Space (PMID 32474354)
- [sodium arsenite affects reactive oxygen species metabolic process] which results in increased abundance of Reactive Oxygen Species, in Testis (PMID 35259467)
- [sodium arsenite affects reactive oxygen species metabolic process] which results in increased abundance of Reactive Oxygen Species, in PC12 Cells (PMID 35939230)
- sodium arsenite promotes the reaction [[Galactose affects reactive oxygen species metabolic process] which results in increased abundance of Reactive Oxygen Species], in Testis (PMID 35259467)
- [[sodium arsenite results in increased abundance of Arsenic] which affects reactive oxygen species metabolic process] which results in increased abundance of Reactive Oxygen Species, in Heart (PMID 31584213)
- [sodium arsenite results in increased reactive oxygen species metabolic process] which results in increased abundance of Reactive Oxygen Species, in Blood, Lymphocytes (PMID 37704839)
- [sodium bisulfide affects reactive oxygen species metabolic process] which results in increased abundance of Reactive Oxygen Species, in Liver (PMID 31680430)
- [sodium bisulfide results in increased abundance of Hydrogen Sulfide] inhibits the reaction [[Paraquat affects reactive oxygen species metabolic process] which results in increased abundance of Reactive Oxygen Species], in Liver (PMID 32064027)
- [[Sodium Fluoride results in increased abundance of Fluorides] which affects reactive oxygen species metabolic process] which results in increased abundance of Reactive Oxygen Species, in Brain (PMID 32627286)
- [[Sodium Fluoride results in increased abundance of Fluorides] which affects reactive oxygen species metabolic process] which results in increased abundance of Reactive Oxygen Species, in Plasma (PMID 32627286)
- [sodium p-perfluorous nonenoxybenzene sulfonate affects reactive oxygen species metabolic process] which results in decreased abundance of Reactive Oxygen Species, in Pituitary Gland, Cell Line (PMID 37059347)
- Sodium Selenite inhibits the reaction [[Matrines affects reactive oxygen species metabolic process] which results in increased abundance of Reactive Oxygen Species], in Heart, Cells, Cultured (PMID 38723914)
- Sodium Selenite inhibits the reaction [[sodium aescinate affects reactive oxygen species metabolic process] which results in increased abundance of Reactive Oxygen Species], in Kidney, Cell Line (PMID 38364601)
- sodium thiosulfate inhibits the reaction [[Isoproterenol affects reactive oxygen species metabolic process] which results in increased abundance of Reactive Oxygen Species], in Plasma (PMID 32865837)
- sodium thiosulfate inhibits the reaction [[Isoproterenol affects reactive oxygen species metabolic process] which results in increased abundance of Reactive Oxygen Species], in Cerebral Cortex (PMID 32865837)
- sodium thiosulfate inhibits the reaction [[Isoproterenol affects reactive oxygen species metabolic process] which results in increased abundance of Reactive Oxygen Species], in Heart (PMID 32865837)
- sodium thiosulfate inhibits the reaction [[Isoproterenol affects reactive oxygen species metabolic process] which results in increased abundance of Reactive Oxygen Species], in Corpus Striatum (PMID 32865837)
- STAT1 protein affects the reaction [[Chlorpyrifos affects reactive oxygen species metabolic process] which results in increased abundance of Reactive Oxygen Species], in Fetus, Mesencephalon, Dopaminergic Neurons, Cell Line, Transformed, Intracellular Space (PMID 29859868)
- [Streptozocin affects reactive oxygen species metabolic process] which results in increased abundance of Reactive Oxygen Species, in Heart (PMID 29682576)
- [Streptozocin affects reactive oxygen species metabolic process] which results in increased abundance of Reactive Oxygen Species, in Kidney (PMID 34039237)
- [Streptozocin affects reactive oxygen species metabolic process] which results in increased abundance of Reactive Oxygen Species, in Brain (PMID 37354076, 38706688)
- [Streptozocin affects reactive oxygen species metabolic process] which results in increased abundance of Reactive Oxygen Species, in Cerebellum (PMID 37354076)
- [Strychnine affects reactive oxygen species metabolic process] which results in increased abundance of Reactive Oxygen Species, in Corpus Striatum (PMID 35358606)
- [Strychnine affects reactive oxygen species metabolic process] which results in increased abundance of Reactive Oxygen Species, in Cerebral Cortex (PMID 35358606)
- [[Strychnine co-treated with Phenobarbital] affects reactive oxygen species metabolic process] which results in decreased abundance of Reactive Oxygen Species, in Hippocampus (PMID 35358606)
- [Sunitinib affects reactive oxygen species metabolic process] which results in increased abundance of Reactive Oxygen Species, in Heart, Cell Line (PMID 38101598)
- Taurine inhibits the reaction [[aluminum phosphide affects reactive oxygen species metabolic process] which results in increased abundance of Reactive Oxygen Species], in Heart (PMID 34139304)
- [tembotrione affects reactive oxygen species metabolic process] which results in increased abundance of Reactive Oxygen Species, in Plasma (PMID 34627991)
- [tembotrione affects reactive oxygen species metabolic process] which results in increased abundance of Reactive Oxygen Species, in Liver (PMID 34627991)
- [tert-Butylhydroperoxide affects reactive oxygen species metabolic process] which results in increased abundance of Reactive Oxygen Species, in Spinal Cord, Neurons (PMID 37981056)
- [tert-butylphenyl diphenyl phosphate affects reactive oxygen species metabolic process] which results in increased abundance of Reactive Oxygen Species, in Cerebellum, Astrocytes, Cells, Cultured, Intracellular Space (PMID 36813253)
- [tetrabromobisphenol A affects reactive oxygen species metabolic process] which results in increased abundance of Reactive Oxygen Species, in Insulin-Secreting Cells, Cell Line, Intracellular Space (PMID 28301301)
- tetrakis(N-methyl-4-pyridiniumyl)porphine manganese(III) complex inhibits the reaction [[Metformin affects reactive oxygen species metabolic process] which results in increased abundance of Reactive Oxygen Species], in Insulin-Secreting Cells, Cell Line, Tumor, Mitochondria (PMID 35199402)
- [[thallium sulfate results in increased abundance of Thallium] which results in increased reactive oxygen species metabolic process] which results in increased abundance of Reactive Oxygen Species, in Loop of Henle, Mitochondria (PMID 39361050)
- [Thioacetamide affects reactive oxygen species metabolic process] which results in increased abundance of Reactive Oxygen Species, in Hippocampus, Mitochondria (PMID 33522075)
- [Thioacetamide results in increased reactive oxygen species metabolic process] which results in increased abundance of Reactive Oxygen Species, in Hippocampus (PMID 38511258)
- Thioctic Acid inhibits the reaction [[methylmercuric chloride affects reactive oxygen species metabolic process] which results in increased abundance of Reactive Oxygen Species], in Cerebral Cortex (PMID 32061141)
- TIGAR protein affects the reaction [[1-Methyl-4-phenylpyridinium affects reactive oxygen species metabolic process] which results in increased abundance of Reactive Oxygen Species], in PC12 Cells (PMID 33359019)
- TIGAR protein inhibits the reaction [[1-Methyl-4-phenylpyridinium affects reactive oxygen species metabolic process] which results in increased abundance of Reactive Oxygen Species], in PC12 Cells, Intracellular Space (PMID 33359019)
- [TNF protein affects reactive oxygen species metabolic process] which results in increased abundance of Reactive Oxygen Species, in Brain, Neuroglia, Cell Line, Tumor (PMID 36184831)
- trans-sodium crocetinate inhibits the reaction [[Arsenic Trioxide affects reactive oxygen species metabolic process] which results in increased abundance of Reactive Oxygen Species], in Heart (PMID 33173984)
- trans-sodium crocetinate inhibits the reaction [[Arsenic Trioxide affects reactive oxygen species metabolic process] which results in increased abundance of Reactive Oxygen Species], in Kidney (PMID 32919218)
- [tributyltin affects reactive oxygen species metabolic process] which results in increased abundance of Reactive Oxygen Species, in Leydig Cells, Cells, Cultured (PMID 35430282)
- trigonelline inhibits the reaction [[Glucose affects reactive oxygen species metabolic process] which results in increased abundance of Reactive Oxygen Species], in Kidney Tubules, Proximal, Cell Line, Transformed (PMID 29211853)
- trilobatin inhibits the reaction [[Hydrogen Peroxide affects reactive oxygen species metabolic process] which results in increased abundance of Reactive Oxygen Species], in PC12 Cells, Mitochondria (PMID 30104959)
- trilobatin inhibits the reaction [[Hydrogen Peroxide affects reactive oxygen species metabolic process] which results in increased abundance of Reactive Oxygen Species], in PC12 Cells, Intracellular Space (PMID 30104959)
- troxerutin inhibits the reaction [[Rotenone affects reactive oxygen species metabolic process] which results in increased abundance of Reactive Oxygen Species], in Retina (PMID 32115830)
- TRPV4 protein affects the reaction [[Ketamine affects reactive oxygen species metabolic process] which results in increased abundance of Reactive Oxygen Species], in Hippocampus, Neurons, Cells, Cultured (PMID 33536391)
- Ubiquinone inhibits the reaction [[Dexamethasone affects reactive oxygen species metabolic process] which results in increased abundance of Reactive Oxygen Species], in Liver (PMID 35866224)
- [undecan-2-one results in increased reactive oxygen species metabolic process] which results in decreased abundance of Reactive Oxygen Species, in Myocytes, Cardiac, Cell Line (PMID 35285579)
- [Uric Acid results in increased reactive oxygen species metabolic process] which results in increased abundance of Reactive Oxygen Species, in Joints, Synovial Membrane (PMID 37555854)
- [Valproic Acid affects reactive oxygen species metabolic process] which results in increased abundance of Reactive Oxygen Species, in Brain (PMID 34309959)
- [Valproic Acid affects reactive oxygen species metabolic process] which results in increased abundance of Reactive Oxygen Species, in Lung (PMID 34309930)
- [Vehicle Emissions affects reactive oxygen species metabolic process] which results in increased abundance of Reactive Oxygen Species, in Brain, Microvessels, Endothelial Cells, Cells, Cultured (PMID 33727093)
- [Vehicle Emissions affects reactive oxygen species metabolic process] which results in increased abundance of Reactive Oxygen Species, in Microglia, Cells, Cultured (PMID 33727093)
- [[Vehicle Emissions results in increased abundance of Air Pollutants] which affects reactive oxygen species metabolic process] which results in decreased abundance of Reactive Oxygen Species, in Kidney (PMID 38466202)
- [[Vehicle Emissions results in increased abundance of Air Pollutants] which affects reactive oxygen species metabolic process] which results in increased abundance of Reactive Oxygen Species, in Heart (PMID 38466202)
- Vitamin B 6 inhibits the reaction [[Valproic Acid affects reactive oxygen species metabolic process] which results in increased abundance of Reactive Oxygen Species], in Brain (PMID 34309959)
- Vitamin E inhibits the reaction [[Paraquat affects reactive oxygen species metabolic process] which results in increased abundance of Reactive Oxygen Species], in Leydig Cells, Cells, Cultured, Intracellular Space (PMID 31610511)
- Vitamin E inhibits the reaction [[Xylenes affects reactive oxygen species metabolic process] which results in increased abundance of Reactive Oxygen Species], in Leydig Cells (PMID 33662507)
- [Vitamin K 3 results in increased reactive oxygen species metabolic process] which results in increased abundance of Reactive Oxygen Species, in Insulin-Secreting Cells, Cell Line, Tumor (PMID 35563431)
- Vitamin U inhibits the reaction [[Galactosamine affects reactive oxygen species metabolic process] which results in increased abundance of Reactive Oxygen Species], in Brain (PMID 35673974)
- [Xylenes affects reactive oxygen species metabolic process] which results in increased abundance of Reactive Oxygen Species, in Leydig Cells (PMID 33662507)
- YAP1 protein affects the reaction [Melatonin inhibits the reaction [[Doxorubicin affects reactive oxygen species metabolic process] which results in increased abundance of Reactive Oxygen Species]], in Heart, Myoblasts, Cell Line (PMID 35093381)
- [yttrium chloride affects reactive oxygen species metabolic process] which results in increased abundance of Reactive Oxygen Species, in Embryo, Mammalian, Myocytes, Cardiac, Cell Line, Intracellular Space (PMID 35088107)
- zinc protoporphyrin inhibits the reaction [[Cadmium results in increased reactive oxygen species metabolic process] which results in increased abundance of Reactive Oxygen Species], in Kidney, Cell Line, Transformed (PMID 39025289)
- [fullerene C60 affects regulation of reactive oxygen species metabolic process] which results in decreased abundance of Reactive Oxygen Species, in Hippocampus (PMID 29191454)
- [crocin results in decreased response to gamma radiation] which affects the abundance of Reactive Oxygen Species, in Testis (PMID 37615252)
- [[Riluzole co-treated with Methylprednisolone] results in decreased abundance of Reactive Oxygen Species] which results in decreased response to oxidative stress, in Spinal Cord, Synaptosomes, Mitochondria (PMID 10869502)
- [Riluzole results in decreased abundance of Reactive Oxygen Species] which results in decreased response to oxidative stress, in Spinal Cord, Synaptosomes, Mitochondria (PMID 10869502)
- [meranzin hydrate affects swimming behavior] which affects the abundance of Reactive Oxygen Species (PMID 31614129)
